A biochemical reaction

Equation:
L-Lysine <=> (2R,3R)-3-Methylornithine

Compounds:
- L-Lysine (C00047, C6H14N2O2)
- (2R,3R)-3-Methylornithine (C20277, C6H14N2O2)

Substrate-product pairs:
- L-Lysine / (2R,3R)-3-Methylornithine (RC02995)

Pathways:
- Lysine biosynthesis (map00300)
- Metabolic pathways (map01100)
- Microbial metabolism in diverse environments (map01120)

Name of this reaction: L-lysine carboxy-aminomethylmutase
KEGG reaction R10010

Enzymes:
- methylornithine synthase (EC 5.4.99.58)

Orthologs:
- methylornithine synthase (pylB, K16180)

Comment:
- radical SAM

Cross-references:
- RHEA: 32762
